Purine and Pyrimidine Biosynthesis in Pseudomonas aeruginosa PAO1
Subsystem of Published model iMO1056, a genome-scale metabolic model of Pseudomonas aeruginosa PAO1. It holds 20 reactions and 26 genes.
The model file names no subsystems; reactions are grouped by the subsystem or pathway that their identifiers have in BiGG, VMH, KEGG or MetaCyc, so a group may be only a fragment of its pathway.

1. adenylosuccinate lyase (ADSL2r), EC 4.3.2.2
   (S)-2-[5-Amino-1-(5-phospho-D-ribosyl)imidazole-4-carboxamido]succinate ⇌ 5-Amino-1-(5-Phospho-D-ribosyl)imidazole-4-carboxamide + Fumarate  (cytosol)
   Genes: purB [PA2629]

2. phosphoribosylaminoimidazolecarboxamide formyltransferase (AICART), EC 2.1.2.3
   10-Formyltetrahydrofolate + 5-Amino-1-(5-Phospho-D-ribosyl)imidazole-4-carboxamide ⇌ 5-Formamido-1-(5-phospho-D-ribosyl)imidazole-4-carboxamide + 5,6,7,8-Tetrahydrofolate  (cytosol)
   Genes: purH [PA4854]

3. IMP cyclohydrolase (IMPC), EC 2.1.2.3, 3.5.4.10
   H2O + IMP ⇌ 5-Formamido-1-(5-phospho-D-ribosyl)imidazole-4-carboxamide  (cytosol)
   Genes: purH [PA4854]

4. adenylsuccinate lyase (ADSL1r), EC 4.3.2.2
   N6-(1,2-Dicarboxyethyl)-AMP ⇌ AMP + Fumarate  (cytosol)
   Genes: (PA3517 or PA3516) or purB [PA2629]

5. adenylosuccinate synthetase (ADSS_i), EC 6.3.4.4
   L-Aspartate + GTP + IMP → N6-(1,2-Dicarboxyethyl)-AMP + GDP + 2 H+ + Phosphate  (cytosol)
   Genes: purA [PA4938]

6. phosphoribosylaminoimidazole carboxylase (mutase rxn) (AIRC3), EC 5.4.99.18
   5-amino-1-(5-phospho-D-ribosyl)imidazole-4-carboxylate ⇌ 5-phosphoribosyl-5-carboxyaminoimidazole  (cytosol)
   Genes: purE [PA5426]

7. aspartate carbamoyltransferase (ASPCT), EC 2.1.3.2
   L-Aspartate + Carbamoyl phosphate → N-Carbamoyl-L-aspartate + H+ + Phosphate  (cytosol)
   Genes: pyrB [PA0402]

8. dihydroorotase (DHORTS), EC 3.5.2.3
   (S)-Dihydroorotate + H2O ⇌ N-Carbamoyl-L-aspartate + H+  (cytosol)
   Genes: pyrC [PA3527]

9. CTP synthase (glutamine) (CTPS2), EC 6.3.4.2
   ATP + L-Glutamine + H2O + UTP → ADP + CTP + L-Glutamate + 2 H+ + Phosphate  (cytosol)
   Genes: pyrG [PA3637]

10. dihydoorotic acid dehydrogenase (quinone8) (DHORD2)
   (S)-Dihydroorotate + Ubiquinone-8 → Orotate + Ubiquinol-8  (cytosol)
   Genes: pyrD [PA3050]

11. orotate phosphoribosyltransferase (ORPT), EC 2.4.2.10
   Orotidine 5'-phosphate + Diphosphate ⇌ Orotate + 5-Phospho-alpha-D-ribose 1-diphosphate  (cytosol)
   Genes: pyrE [PA5331]

12. glutamine phosphoribosyldiphosphate amidotransferase (GLUPRT), EC 2.4.2.14
   L-Glutamine + H2O + 5-Phospho-alpha-D-ribose 1-diphosphate → L-Glutamate + Diphosphate + 5-Phospho-beta-D-ribosylamine  (cytosol)
   Genes: purF [PA3108]

13. phosphoribosylglycinamide synthase (PRAGSr), EC 6.3.4.13
   ATP + Glycine + 5-Phospho-beta-D-ribosylamine ⇌ ADP + N1-(5-Phospho-D-ribosyl)glycinamide + H+ + Phosphate  (cytosol)
   Genes: purD [PA4855]

14. Phosphoribosylglycinamide formyltransferase 2 (GART), EC 2.1.2, 2.1.2.-
   ATP + Formate + N1-(5-Phospho-D-ribosyl)glycinamide → ADP + N2-Formyl-N1-(5-phospho-D-ribosyl)glycinamide + H+ + Phosphate  (cytosol)
   Genes: purT [PA3751] or ackA [PA0836]

15. phosphoribosylformylglycinamidine synthase (PRFGS), EC 6.3.5.3
   ATP + N2-Formyl-N1-(5-phospho-D-ribosyl)glycinamide + L-Glutamine + H2O → ADP + 2-(Formamido)-N1-(5-phospho-D-ribosyl)acetamidine + L-Glutamate + 2 H+ + Phosphate  (cytosol)
   Genes: purL [PA3763]

16. phosphoribosylaminoimidazole synthetase (PRAIS), EC 6.3.3.1
   ATP + 2-(Formamido)-N1-(5-phospho-D-ribosyl)acetamidine → ADP + 5-amino-1-(5-phospho-D-ribosyl)imidazole + H+ + Phosphate  (cytosol)
   Genes: purM [PA0945]

17. IMP dehydrogenase (IMPD), EC 1.1.1.205
   H2O + IMP + Nicotinamide adenine dinucleotide → H+ + Nicotinamide adenine dinucleotide - reduced + Xanthosine 5'-phosphate  (cytosol)
   Genes: guaB [PA3770]

18. GMP synthase (glutamine-hydrolysing) (GMPS2), EC 6.3.5.2
   ATP + L-Glutamine + H2O + Xanthosine 5'-phosphate → AMP + L-Glutamate + GMP + 2 H+ + Diphosphate  (cytosol)
   Genes: PA1742 or guaA [PA3769]

19. orotidine-5'-phosphate decarboxylase (OMPDC), EC 4.1.1.23
   H+ + Orotidine 5'-phosphate → CO2 + UMP  (cytosol)
   Genes: pyrF [PA2876]

20. yUMP synthetase (YUMPS)
   alpha-D-Ribose 5-phosphate + Uracil ⇌ H2O + Pseudouridine 5'-phosphate  (cytosol)
   Genes: truB [PA4742] or rluC [PA2975] or rluA [PA3246] or truA [PA3114] or rluD [PA4544]